Pathway: tetrahydrofolate interconversion
Organism: Synechococcus sp. (strain CC9605)

Class: One-carbon metabolism

Member: Bifunctional protein FolD, gene folD (Syncc9605_1928), UniProt Q3AIB3, EC 1.5.1.5, 3.5.4.9
  (6R)-5,10-methylene-5,6,7,8-tetrahydrofolate + NADP(+) = (6R)-5,10-methenyltetrahydrofolate + NADPH [RHEA:22812]
  (6R)-5,10-methenyltetrahydrofolate + H2O = (6R)-10-formyltetrahydrofolate + H(+) [RHEA:23700]
  Evidence for the pathway: by sequence model
Member: Serine hydroxymethyltransferase, gene glyA (Syncc9605_0253), UniProt Q3AN03, EC 2.1.2.1
  (6R)-5,10-methylene-5,6,7,8-tetrahydrofolate + glycine + H2O = (6S)-5,6,7,8-tetrahydrofolate + L-serine [RHEA:15481]
  Cofactors: pyridoxal 5'-phosphate
  Location: Cytoplasm
  Function: Catalyzes the reversible interconversion of serine and glycine with tetrahydrofolate (THF) serving as the one-carbon carrier. This reaction serves as the major source of one-carbon groups required for the biosynthesis of purines, thymidylate, methionine, and other important biomolecules. Also exhibits THF-independent aldolase activity toward beta-hydroxyamino acids, producing glycine and aldehydes, via a retro-aldol mechanism.
  Evidence for the pathway: by sequence model
